MNXR116994: brassinolide synthase

Reaction: 7-oxateasterone + an oxidized flavin + H2O = a reduced flavin + O2 + teasterone
Not balanced or not checked.
EC numbers: 1.14.14.180 (brassinolide synthase)

The same reaction in each source database:
- MetaCyc RXN-11537: teasterone + a reduced [NADPH-hemoprotein reductase] + dioxygen => 7-oxateasterone + an oxidized [NADPH-hemoprotein reductase] + H2O
